Organism: Saccharomyces cerevisiae S288C
Location: Peroxisome membrane; Multi-pass membrane protein
General function: Involved in adenine nucleotide transmembrane transporte
Specific function: Adenine nucleotide transporter involved in the uniport of ATP and adenine nucleotide hetero-exchange transport between the cytosol and the peroxisomal lumen. This transport is accompanied by a proton transport from the peroxisomal lumen to the cytosol. Transport of ATP into the peroxisome is required for beta-oxydation of medium-chain fatty acids. Required for growth on medium-chain fatty acids, pH gradient formation in peroxisomes and for normal peroxisome proliferation

Metabolites:
Adenosine monophosphate; Adenosine triphosphate; hydron; ADP

Gene Ontology:
Component: cell part; membrane
Function: binding
Process: transport; transmembrane transport; establishment of localization

References:
PMID 9169875, PMID 11566870, PMID 11390660, PMID 12071844, PMID 14562095, PMID 14562106, PMID 15219179, PMID 15316083

Protein: Peroxisomal adenine nucleotide transporter 1 (ANT1, YPR128C, UniProt Q06497)